cudratricusxanthone A
Mus musculus, Comparative Toxicogenomics Database, MeSH C533013

Interactions in context:
- cudratricusxanthone A inhibits the reaction [Lipopolysaccharides results in increased secretion of IFNB1 protein] (PMID 31350693)
- cudratricusxanthone A inhibits the reaction [Lipopolysaccharides results in increased phosphorylation of and results in increased expression of IRF3 protein] (PMID 31350693)
- cudratricusxanthone A inhibits the reaction [Lipopolysaccharides affects the phosphorylation of and affects the expression of and affects the localization of JUN protein] (PMID 31350693)
- cudratricusxanthone A inhibits the reaction [Lipopolysaccharides results in increased phosphorylation of MAPK1 protein] (PMID 31350693)
- cudratricusxanthone A inhibits the reaction [Lipopolysaccharides results in increased phosphorylation of MAPK3 protein] (PMID 31350693)
- cudratricusxanthone A inhibits the reaction [Lipopolysaccharides results in increased expression of MYD88 protein] (PMID 31350693)
- cudratricusxanthone A inhibits the reaction [Lipopolysaccharides results in decreased expression of NFKBIA protein] (PMID 31350693)
- cudratricusxanthone A inhibits the reaction [Lipopolysaccharides affects the localization of RELA protein] (PMID 31350693)
- cudratricusxanthone A inhibits the reaction [Lipopolysaccharides results in increased expression of TICAM1 protein] (PMID 31350693)
- cudratricusxanthone A inhibits the reaction [Lipopolysaccharides results in increased expression of TLR4 protein] (PMID 31350693)
- cudratricusxanthone A inhibits the reaction [Lipopolysaccharides results in increased secretion of TNF protein] (PMID 31350693)

Effects on cell and tissue processes:
- cudratricusxanthone A inhibits the reaction [Lipopolysaccharides results in increased positive regulation of inflammatory response], in Liver (PMID 31350693)
